N-(1,3-benzodioxol-5-ylmethyl)-2,6-dichlorobenzamide
Mus musculus, Comparative Toxicogenomics Database, MeSH C531525

Effects on cell and tissue processes:
- N-(1,3-benzodioxol-5-ylmethyl)-2,6-dichlorobenzamide inhibits the reaction [1-Methyl-4-phenyl-1,2,3,6-tetrahydropyridine results in increased cell death], in Substantia Nigra, Dopaminergic Neurons (PMID 25263579)
- N-(1,3-benzodioxol-5-ylmethyl)-2,6-dichlorobenzamide inhibits the reaction [Rotenone results in increased cell death], in Substantia Nigra, Dopaminergic Neurons (PMID 25263579)
